Relations of Homo sapiens SH3GLB1 in Comparative Toxicogenomics Database, through Pathway Commons
This database curates links between chemicals and genes. Its gene-to-gene pairs are inferred by rule, often only because both genes are linked to the same chemical, so the cited papers may not show a direct effect.

SH3GLB1 has its state changed by OGA.
SH3GLB1 is affected by 2,2',4,4'-Tetrabromodiphenyl ether [PMID 31675489]; 2,4,6-tribromophenol [PMID 31675489]; 2,4-dibromophenyl 2,4,6-tribromophenyl ether [PMID 31675489]; 3,3',5,5'-tetrabromobisphenol A [PMID 31675489]; 4,4'-sulfonyldiphenol [PMID 34186270]; Bisphenol B [PMID 34186270]; Lactic Acid [PMID 30851411]; all-trans-retinoic acid [PMID 23724009]; atazanavir sulfate [PMID 32152650]; benzo[a]pyrene [PMID 26238291, 27901495]; bisphenol A [PMID 31675489, 32145629, 34186270]; calcitriol [PMID 21592394]; carbamazepine [PMID 24752500]; chenodeoxycholic acid [PMID 32152650]; cobalt dichloride [PMID 19376846]; copper(II) sulfate [PMID 19549813]; cyclosporin A [PMID 20106945, 25562108, 32152650, 34681664]; decabromodiphenyl ether [PMID 31675489]; deguelin [PMID 33512557]; deoxycholic acid [PMID 32152650]; diclofenac [PMID 24752500]; doxorubicin [PMID 29385562]; enzyme inhibitor [PMID 23301498]; glycochenodeoxycholic acid [PMID 32152650]; glycocholic acid [PMID 32152650].
SH3GLB1 is affected by glycodeoxycholic acid [PMID 32152650]; ivermectin [PMID 32959892]; leflunomide [PMID 28988120, 29427785]; methyl methanesulfonate [PMID 23649840]; nefazodone [PMID 32152650]; paracetamol [PMID 25704631, 29067470]; perfluorooctanoic acid [PMID 26879310]; phenobarbital [PMID 19159669]; phenylmercury acetate [PMID 26272509]; piroxicam [PMID 21858171]; sunitinib [PMID 31533062]; tert-butyl hydroperoxide [PMID 15336504]; testosterone [PMID 21592394]; triclosan [PMID 34681664]; valproic acid [PMID 23179753, 25979313].